MNXR175120: xenobiotic-transporting ATPase

Reaction: gamma-L-glutamyl-butirosin B (MNXM11634) [side 1] + H(+) (MNXM1) [side 2] + ADP (MNXM40333) [side 2] + phosphate (MNXM9) [side 2] = gamma-L-glutamyl-butirosin B (MNXM11634) [side 2] + ATP (MNXM3) [side 2] + H2O (WATER) [side 2]
Mass and charge balanced. Transport between compartments.
Compounds:
- gamma-L-glutamyl-butirosin B (MNXM11634; chebi:65086), C26H51N6O15, charge 3, SMILES [NH3+]C[C@H]1O[C@H](O[C@H]2[C@H](O[C@@H]3O[C@H](CO)[C@@H](O)[C@H]3O)[C@@H](O)[C@H](NC(=O)[C@@H](O)CCNC(=O)CC[C@H]([NH3+])C(=O)[O-])C[C@@H]2[NH3+])[C@H]([NH3+])[C@@H](O)[C@@H]1O
- H(+) (MNXM1; mnx:PROTON), H, charge 1, SMILES [H+]
- ADP (MNXM40333; chebi:456216), C10H12N5O10P2, charge -3, SMILES NC1=NC=NC2=C1N=CN2[C@@H]1O[C@H](COP(=O)([O-])OP(=O)([O-])[O-])[C@@H](O)[C@H]1O
- phosphate (MNXM9; chebi:43474), HO4P, charge -2, SMILES [H]OP(=O)([O-])[O-]
- ATP (MNXM3; chebi:30616), C10H12N5O13P3, charge -4, SMILES NC1=NC=NC2=C1N=CN2[C@@H]1O[C@H](COP(=O)([O-])OP(=O)([O-])OP(=O)([O-])[O-])[C@@H](O)[C@H]1O
- H2O (WATER; mnx:WATER), H2O, charge 0, SMILES [H]O[H]
EC numbers: 3.6.3.44 (Transferred entry: 7.6.2.2)

The same reaction in each source database:
- ModelSEED rxn18818 (xenobiotic-transporting ATPase; 3.6.3.44-RXN.ce.metaexp.CPD-14191_CPD-14191; ATP phosphohydrolase (steroid-exporting); ATP phosphohydrolase (xenobiotic-exporting); MDR protein; P-glycoprotein; PDR protein; multidrug-resistance protein; pleiotropic-drug-resistance protein; steroid-transporting ATPase): H2O [inside] + ATP [inside] + gamma-L-Glutamyl-butirosin B [inside] = ADP [inside] + Phosphate [inside] + H+ [inside] + gamma-L-Glutamyl-butirosin B [outside]
